Mitochondrial outer membrane
Organism: Homo sapiens
Source: Membranome, membrane

Members (61):
ACSL5, ARMCX1, ARMCX2, ARMCX3, ARMCX6, ATAD1, BAK1, BAX, BCL2, BCL2L1, BCL2L10, BCL2L13, BCL2L2, BIK, BNIP3, BNIP3L, CISD1, CISD2, CYB5B, DMPK, EXD2, FAM162A, FIS1, FKBP8, GDAP1, HRK, KMO, LSMEM2, MAOA, MAOB, MAVS, MCL1, MFF, MGARP, MIEF1, MIEF2, MIGA1, MTARC1, MTX1, PGAM5, PINK1, PLD5, PLD6, PLSCR3, PRNP, RHOT1, RHOT2, RMDN2, RMDN3, RNF144B
RNF185, SLC27A3, SNN, SYNJ2BP, TOMM20, TOMM20L, TOMM22, TOMM5, TOMM7, TOMM70, USP30